MID1 (midline 1)
Homo sapiens, UbiBrowser, known E3 ligase substrates

E3 family: RING

Substrates (9):
- MID1 (midline 1): For both RB1 and RB1B2, a strong smear pattern was observed with UbK63, indicating that MID1 pro-motes polyubiquitination through Lys63 of the Ub.; PMID 21296087
- PPP2CA (protein phosphatase 2 catalytic subunit alpha): PP2Ac accumulation is caused by an impairment of a newly identified E3 ubiquitin ligase activity of the MID1 protein that normally targets PP2Ac for degradation through binding to its alpha4 regulatory subunit in an embryonic fibroblast line derived from a fetus with OS; PMID 11685209
- IRF3 (interferon regulatory factor 3): Ubiquitin E3 Ligase MID1 Inhibits the Innate Immune Response by Ubiquitinating IRF3; PMID 33513265
- PPP2CB (protein phosphatase 2 catalytic subunit beta): PMID 11685209
- HMG20B (high mobility group 20B): MID1 stimulates polyubiquitination of BRAF35 via K6, K27 and K29 of ubiquitin; PMID 28760657
- IGBP1 (immunoglobulin binding protein 1): PMID 22613722
- PTPA (protein phosphatase 2 phosphatase activator): PMID 25207814
- UBE2D1 (ubiquitin conjugating enzyme E2 D1): PMID 21296087
- STK36 (serine/threonine kinase 36): PMID 25278022
